Organism: Mus musculus

Receptors in cell-cell communication lists:
- Cd69 (Early activation antigen CD69): listed by ConnectomeDB2025, LIANA mouse consensus, OmniPath ligrecextra; inferred from the human pair; PMID 24752896, 21427408
- Itgb1 (Integrin beta-1): listed by ConnectomeDB2025, LIANA mouse consensus; inferred from the human pair; PMID 14550305
- Ptprc (Receptor-type tyrosine-protein phosphatase C): listed by ConnectomeDB2025, LIANA mouse consensus; inferred from the human pair; PMID 10369126
- Cd7 (T-cell antigen CD7): listed by ConnectomeDB2025; inferred from the human pair; PMID 10946254

Ligand: Lgals1
Protein name: Galectin-1